Automatic matches of the figure's words to Homo sapiens gene names (unchecked): ATF6, TSC1, RHEB, EIF2A, ATF4

Caption: (A) Schematic diagram of the ER stress response. Three sensors on the ER membrane, PERK, ATF6, and IRE1, are activated upon ER stress. Activated PERK phosphorylates eIF-2α to attenuate global protein translation but selectively enhance ATF4 translation. Activated ATF6 is cleaved and translocated to the nucleus, where it upregulates ER chaperone expression. Once activated, the endoribonuclease activity of IRE1 mediates splicing of Xbp-1, which encodes a transcriptional activator to induce transcription of ERAD components. The kinase activity of IRE1 phosphorylates JNK, which can ultimately lead to cell death. Viral protein pUL38 activates PERK-dependent ATF4 expression, suppresses persistent JNK phosphorylation, and inhibits ER stress-induced cell death. Modulation of other components of the ER stress response by HCMV is described in the text. (B) Schematic diagram of the mTOR pathway. Growth factors and metabolic stresses regulate mTORC1 activation by acting on the TSC1/2 complex. The TSC1/2 complex functions as a GTPase-activating protein for Rheb, which activates mTORC1 in its GTP-bound form. Once activated, mTORC1 phosphorylates 4E-BP1 and S6K, two well-characterized substrates regulating protein translation. Amino acids activate mTORC1 through a parallel pathway independent of TSC1/2 or Rheb. pUL38 binds to TSC2 and activates mTORC1. Rapamycin inhibits mTORC1 by binding to mTOR as a rapamycin-FKBP12 complex to interfere with its substrate binding capability. Torin 1 directly inactivates mTOR kinase activity by competing with ATP binding.
Paper: The Human Cytomegalovirus Protein pUL38 Suppresses Endoplasmic Reticulum Stress-Mediated Cell Death Independently of Its Ability To Induce mTORC1 Activation. Zhikang Qian, et al. J Virol. 2011 Sep;85(17):9103-9113. PMC3165799, F1
Pathway figure: Schematic diagram of the ER stress response
